FRE1 (SGD:S000004204)
GO-CAM causal activity model. Organism: Saccharomyces cerevisiae S288C.

Annotated activities:
- FRE1 has ferric-chelate reductase activity [direct assay: PMID 8164662]
- FRE1 acts in iron ion transport [direct assay: PMID 8164662]
- FRE1 acts in copper ion import [direct assay: PMID 7814363]
Other statements:
- FRE1 (located in plasma membrane) [direct assay: PMID 17507646]